12alpha-hydroxysteroid dehydrogenase
Rhea reaction RHEA:14129

Enzyme classification: EC 1.1.1.176, 12alpha-hydroxysteroid dehydrogenase
Equation: cholate + NADP(+) = 3alpha,7alpha-dihydroxy-12-oxo-5beta-cholanate + NADPH + H(+)
Left side:
- cholate: CHEBI:29747; formula C24H39O5, charge -1; SMILES C[C@H](CCC(=O)[O-])[C@H]1CC[C@H]2[C@@H]3[C@H](O)C[C@@H]4C[C@H](O)CC[C@]4(C)[C@H]3C[C@H](O)[C@]12C
- NADP(+) [NADP(3−)]: CHEBI:58349; formula C21H25N7O17P3, charge -3; SMILES NC(=O)c1ccc[n+]([C@@H]2O[C@H](COP(=O)([O-])OP(=O)([O-])OC[C@H]3O[C@@H](n4cnc5c(N)ncnc54)[C@H](OP(=O)([O-])[O-])[C@@H]3O)[C@@H](O)[C@H]2O)c1
Right side:
- 3alpha,7alpha-dihydroxy-12-oxo-5beta-cholanate [3α,7α-dihydroxy-12-oxo-5β-cholanate]: CHEBI:11901; formula C24H37O5, charge -1; SMILES C[C@H](CCC(=O)[O-])[C@H]1CC[C@H]2[C@@H]3[C@H](O)C[C@@H]4C[C@H](O)CC[C@]4(C)[C@H]3CC(=O)[C@]12C
- NADPH [NADPH(4−)]: CHEBI:57783; formula C21H26N7O17P3, charge -4; SMILES NC(=O)C1=CN([C@@H]2O[C@H](COP(=O)([O-])OP(=O)([O-])OC[C@H]3O[C@@H](n4cnc5c(N)ncnc54)[C@H](OP(=O)([O-])[O-])[C@@H]3O)[C@@H](O)[C@H]2O)C=CC1
- H(+) [hydron]: CHEBI:15378; formula H, charge 1; SMILES [H+]
Reaction SMILES (left to right): [H][C@@]12C[C@H](O)CC[C@]1(C)[C@@]1([H])C[C@H](O)[C@@]3(C)[C@@]([H])(CC[C@]3([H])[C@H](C)CCC(=O)[O-])[C@]1([H])[C@H](O)C2.NC(=O)C1=CC=C[N+]([C@@H]2O[C@H](COP(=O)([O-])OP(=O)([O-])OC[C@H]3O[C@@H](N4C=NC5=C4N=CN=C5N)[C@H](OP(=O)([O-])[O-])[C@@H]3O)[C@@H](O)[C@H]2O)=C1>>[H][C@@]12C[C@H](O)CC[C@]1(C)[C@@]1([H])CC(=O)[C@@]3(C)[C@@]([H])(CC[C@]3([H])[C@H](C)CCC(=O)[O-])[C@]1([H])[C@H](O)C2.NC(=O)C1=CN([C@@H]2O[C@H](COP(=O)([O-])OP(=O)([O-])OC[C@H]3O[C@@H](N4C=NC5=C4N=CN=C5N)[C@H](OP(=O)([O-])[O-])[C@@H]3O)[C@@H](O)[C@H]2O)C=CC1.[H+]
Status: approved, chemically balanced.
Gene Ontology function: GO:0047013 cholate 12-alpha dehydrogenase (NADP+) activity
Cross-references: MetaCyc 1.1.1.176-RXN; KEGG R02793
Specific form of: a secondary alcohol + NADP(+) = a ketone + NADPH + H(+) (RHEA:19257)

Enzymes curated in Swiss-Prot (1 proteins, 1 organisms):
- Clostridium sp. (strain ATCC 29733 / VPI C48-50): HMPREF0262_01073, 12alpha-hydroxysteroid dehydrogenase (P21215; physiological direction left-to-right; experimental; PMID:2007406)

Literature: PMID:921266, PMID:2007406, PMID:201289
